carbendazim
Caenorhabditis elegans, Comparative Toxicogenomics Database, MeSH C006698

Carbendazim results in decreased expression of mRNA:
- gst-1, hsp-16.2, hsp-60 (PMID 23081760)

Carbendazim results in increased expression of mRNA:
- sod-3 (PMID 23081760)

Effects on cell and tissue processes:
- carbendazim results in decreased hatching, in Ovum (PMID 26987796)
